Relations of Homo sapiens MAP3K9 in INOH, through Pathway Commons
The pairs below are inferred automatically from reactions and complexes. Any citations are for those, not for the pair itself. Where INOH names a whole class, such as kinases, every member is listed, tested or not.

MAP3K9 changes the state of AKT1 [PMID 13678960, 15996891, 16303314]; AKT2 [PMID 13678960, 15996891, 16303314]; AKT3 [PMID 13678960, 15996891, 16303314].
MAP3K9 controls phosphorylation of AKT1 [PMID 15996891, 16303314]; AKT2 [PMID 15996891, 16303314]; AKT3 [PMID 15996891, 16303314].